A compound

Properties:
* Formula: C20H30NO18R

Reactions:
* UDP-glucuronate + N-Acetyl-alpha-D-glucosaminyl-(1->4)-beta-D-glucuronosylproteoglycan <=> UDP + this compound (R07335, EC 2.4.1.225)

Name of this compound: beta-D-Glucuronosyl-(1->4)-N-acetyl-alpha-D-glucosaminyl-(1->4)-beta-D-glucuronosylproteoglycan
KEGG compound C15576

Comment:
* Generic compound in reaction hierarchy
* R = glycan side-chain of proteoglycan

Cross-references:
* PubChem: 17396568
* ChEBI: 79982
